Reaction: dodecanedioyl-CoA (MNXM1092904) + H2O (WATER) = H(+) (MNXM1) + dodecanedioate (MNXM51465) + CoA (MNXM727276)
Mass and charge balanced.
Compounds:
- dodecanedioyl-CoA (MNXM1092904; chebi:76315), C33H51N7O19P3S, charge -5, SMILES CC(C)(COP(=O)([O-])OP(=O)([O-])OC[C@H]1O[C@@H](N2C=NC3=C2N=CN=C3N)[C@H](O)[C@@H]1OP(=O)([O-])[O-])[C@@H](O)C(=O)NCCC(=O)NCCSC(=O)CCCCCCCCCCC(=O)[O-]
- H2O (WATER; mnx:WATER), H2O, charge 0, SMILES [H]O[H]
- H(+) (MNXM1; mnx:PROTON), H, charge 1, SMILES [H+]
- dodecanedioate (MNXM51465; chebi:76273), C12H20O4, charge -2, SMILES O=C([O-])CCCCCCCCCCC(=O)[O-]
- CoA (MNXM727276; chebi:57287), C21H32N7O16P3S, charge -4, SMILES CC(C)(COP(=O)([O-])OP(=O)([O-])OC[C@H]1O[C@@H](N2C=NC3=C2N=CN=C3N)[C@H](O)[C@@H]1OP(=O)([O-])[O-])[C@@H](O)C(=O)NCCC(=O)NCCS

The same reaction in each source database:
- BiGG: Coenzyme A + H+ + Dodecanedioic Acid = H2O H2O + Dodecanedioyl Coenzyme A
- Rhea: dodecanedioyl-CoA + H2O = dodecanedioate + CoA + H(+)
- VMH: Water + dodecanedioylcoa => h + Coenzyme A + Dodecanedioic acid

Names: Thioesterification of Dodecanedioyl Coenzyme A for Release into Cytosol

Source identifiers: BiGG C12DCACOT, Rhea 40595, VMH C12DCACOT
MetaNetX MNXR190356
